RHEA:59392: L-seryl-[protein] + acetyl-CoA = O-acetyl-L-seryl-[protein] + CoA

Left side:
- L-seryl-[protein]: GENERIC:9863; reactive part L-serine residue (CHEBI:29999)
- acetyl-CoA [acetyl-CoA(4−)]: CHEBI:57288; formula C23H34N7O17P3S, charge -4; SMILES CC(=O)SCCNC(=O)CCNC(=O)[C@H](O)C(C)(C)COP(=O)([O-])OP(=O)([O-])OC[C@H]1O[C@@H](n2cnc3c(N)ncnc32)[C@H](O)[C@@H]1OP(=O)([O-])[O-]
Right side:
- O-acetyl-L-seryl-[protein]: GENERIC:15352; reactive part O-acetyl-L-serine residue (CHEBI:141128)
- CoA [coenzyme A(4−)]: CHEBI:57287; formula C21H32N7O16P3S, charge -4; SMILES CC(C)(COP(=O)([O-])OP(=O)([O-])OC[C@H]1O[C@@H](n2cnc3c(N)ncnc32)[C@H](O)[C@@H]1OP(=O)([O-])[O-])[C@@H](O)C(=O)NCCC(=O)NCCS
Reaction SMILES (left to right): *N[C@@H](CO)C(*)=O.CC(=O)SCCNC(=O)CCNC(=O)[C@H](O)C(C)(C)COP(=O)([O-])OP(=O)([O-])OC[C@H]1O[C@@H](N2C=NC3=C2N=CN=C3N)[C@H](O)[C@@H]1OP(=O)([O-])[O-]>>*N[C@@H](COC(C)=O)C(*)=O.CC(C)(COP(=O)([O-])OP(=O)([O-])OC[C@H]1O[C@@H](N2C=NC3=C2N=CN=C3N)[C@H](O)[C@@H]1OP(=O)([O-])[O-])[C@@H](O)C(=O)NCCC(=O)NCCS
Status: approved, chemically balanced.

Enzymes curated in Swiss-Prot (14 proteins, 11 organisms):
- Homo sapiens (Human): MBOAT4, Membrane-bound ghrelin O-acyltransferase MBOAT4 (Q96T53; physiological direction left-to-right; experimental; PMID:18443287); SPHK1, Sphingosine kinase 1 (Q9NYA1; physiological direction left-to-right; by similarity)
- Mus musculus (Mouse): Mboat4, Membrane-bound ghrelin O-acyltransferase MBOAT4 (P0C7A3; physiological direction left-to-right; by similarity); Sphk1, Sphingosine kinase 1 (Q8CI15; physiological direction left-to-right; experimental; PMID:29662056)
- Yersinia pestis: yopJ, Serine/threonine-protein acetyltransferase YopJ (O68718; physiological direction left-to-right; experimental; PMID:22802624)
- Yersinia pseudotuberculosis: yopJ, Serine/threonine-protein acetyltransferase YopJ (A0A0N9NCU6; physiological direction left-to-right; experimental; PMID:16728640)
- Yersinia pseudotuberculosis serotype O:3 (strain YPIII): yopJ, Serine/threonine-protein acetyltransferase YopJ (P0DUD0; physiological direction left-to-right; experimental; PMID:22520462)
- Danio rerio (Zebrafish) (Brachydanio rerio): mboat4, Membrane-bound ghrelin O-acyltransferase mboat4 (B1Q006; physiological direction left-to-right; by similarity)
- Pseudomonas syringae pv. syringae: hopZ1a, Serine/threonine-protein acetyltransferase HopZ1a (Q6VE93; physiological direction left-to-right; by similarity)
- Rattus norvegicus (Rat): Mboat4, Membrane-bound ghrelin O-acyltransferase MBOAT4 (B1Q005; physiological direction left-to-right; by similarity); Sphk1, Sphingosine kinase 1 (Q91V26; physiological direction left-to-right; by similarity)
- Sinorhizobium fredii (strain NBRC 101917 / NGR234): NGR_a02610, Serine/threonine-protein acetyltransferase NGR_a02610 (P55555; physiological direction left-to-right; by similarity)
- Xanthomonas euvesicatoria: avrRxv, Serine/threonine-protein acetyltransferase AvrRxv (Q08678; physiological direction left-to-right; by similarity)
- Yersinia pseudotuberculosis serotype I (strain IP32953): yopJ, Serine/threonine-protein acetyltransferase YopJ (P0DUC9; physiological direction left-to-right; by similarity)

Literature: PMID:29662056, PMID:22802624, PMID:17412595, PMID:16728640
